Organism: Protochlamydia amoebophila (strain UWE25)

Sub-pathway: 1-deoxy-D-xylulose 5-phosphate from D-glyceraldehyde 3-phosphate and pyruvate
Step 1 of 1: 1-deoxy-D-xylulose-5-phosphate synthase, gene dxs (pc0619), UniProt Q6MDK6, EC 2.2.1.7
  D-glyceraldehyde 3-phosphate + pyruvate + H(+) = 1-deoxy-D-xylulose 5-phosphate + CO2 [RHEA:12605]
  Cofactors: Mg(2+), thiamine diphosphate
  Function: Catalyzes the acyloin condensation reaction between C atoms 2 and 3 of pyruvate and glyceraldehyde 3-phosphate to yield 1-deoxy-D-xylulose-5-phosphate (DXP).
  Evidence for the pathway: by sequence model

Pathway: 1-deoxy-D-xylulose 5-phosphate biosynthesis (metabolic intermediate biosynthesis) in Protochlamydia amoebophila (strain UWE25).
